MNXR149455: magnesium-protoporphyrin-IX 13-monomethyl ester,S-adenosyl-L-methionine:H2O oxidoreductase (hydroxylating)

Reaction: 5'-deoxyadenosine + H(+) + Mg-13(1)-hydroxyprotoporphyrin 13-monomethyl ester + L-methionine = S-adenosyl-L-methionine + Mg-protoporphyrin IX 13-monomethyl ester + H2O
Mass and charge balanced.
EC numbers: 1.21.98.3 (anaerobic magnesium-protoporphyrin IX monomethyl ester cyclase)

The same reaction in each source database:
- KEGG R06268 (magnesium-protoporphyrin-IX 13-monomethyl ester,S-adenosyl-L-methionine:H2O oxidoreductase (hydroxylating)): Magnesium protoporphyrin monomethyl ester + S-Adenosyl-L-methionine + H2O <=> 13(1)-Hydroxy-magnesium-protoporphyrin IX 13-monomethyl ester + 5'-Deoxyadenosine + L-Methionine
- Rhea 49100: Mg-protoporphyrin IX 13-monomethyl ester + S-adenosyl-L-methionine + H2O = Mg-13(1)-hydroxyprotoporphyrin 13-monomethyl ester + 5'-deoxyadenosine + L-methionine + H(+)
